Regulated entity: SRP68
Type: protein
Organism: Homo sapiens
Identifier: Q9UHB9
Protein name: Signal recognition particle subunit SRP68

Curated causal relations that act on it:
- SRP19 (Signal recognition particle 19 kDa protein) up-regulates the activity of SRP68 by binding.
  Evidence (PMID 30649418; in vitro): Mammalian SRP comprises the highly base-paired SRP RNA (also referred to as 7SL RNA) of ∼300 nt and six proteins (SRP9, SRP14, SRP19, SRP54, SRP68 and SRP72) (Figure (Figure1A).1A). The hierarchy of protein addition always starts with the scaffolding protein SRP19 (together with SRP9/14 for the entire SRP) followed by SRP68/72 and finally by SRP54.
- SRP72 (Signal recognition particle subunit SRP72) up-regulates the activity of SRP68 by binding.
  Evidence (PMID 30649417; in vitro): Taken together our data show that binding of the SRP68/72 heterodimer follows an ultrasensitive response dependent on the SRP72 C-terminus. Although the large solenoids of SRP68/72 have not been structurally characterized due to intrinsic flexibility, they serve as important contact sites in ribosome interaction.